Relations of Homo sapiens PRSS41 in Comparative Toxicogenomics Database, through Pathway Commons

PRSS41 is affected by Resveratrol [PMID 23557933]; benzo[a]pyrene [PMID 27901495]; cadmium atom [PMID 35301059]; ozone [PMID 35835166]; paracetamol [PMID 22230336]; valproic acid [PMID 29154799].